Canonical heterotrimeric and atypical G protein signaling in budding yeast
Gα Subunit Gpa2 Recruits Kelch Repeat Subunits That Inhibit Receptor-G Protein Coupling during cAMP-induced Dimorphic Transitions in Saccharomyces cerevisiae. Toshiaki Harashima, et al. Mol Biol Cell. 2005 Oct;16(10):4557-4571. PMC1237064, F9

Model of canonical heterotrimeric and atypical G protein signaling in budding yeast. The canonical heterotrimeric G protein composed of the Gpa1/Ste4/Ste18 subunits regulates the pheromone responsive MAPK cascade, whereas the atypical heteromeric G protein consisting of the Gpa2/Gpb1/2 subunits controls the nutrient sensing cAMP-PKA signaling pathway. For details, see Discussion.

Automatic matches of the figure's words to Homo sapiens gene names (unchecked): GPHA2, MAPK10, MAPK11, MAPK13, MAPK9, MAPK12, PRKACA, PRKAR1A, PRKAR2B, MAPK14, MAPK3, PRKAR2A, PRKACG, MAPK8, PRKACB, PRKAR1B, MAPK1
